Relations of Homo sapiens VANGL2 in Comparative Toxicogenomics Database, through Pathway Commons
This database curates links between chemicals and genes. Its gene-to-gene pairs are inferred by rule, often only because both genes are linked to the same chemical, so the cited papers may not show a direct effect.

VANGL2 has its expression controlled by FGF2 [PMID 37664457]; TP53 [PMID 15016801].
VANGL2 is affected by 5-fluorouracil; Aflatoxin B2 alpha [PMID 30157460]; Delta(9)-tetrahydrocannabinol [PMID 29691375]; Lactic Acid [PMID 30851411]; N(alpha)-methyl-L-tryptophan [PMID 31054353]; benzo[a]pyrene [PMID 27901495, 30157460]; cadmium atom [PMID 31082426]; cisplatin [PMID 27392435]; doxorubicin [PMID 29803840]; ethyl methanesulfonate [PMID 23649840]; formaldehyde [PMID 23649840]; lead(0) [PMID 28903495]; methotrexate [PMID 24449571]; methyl methanesulfonate [PMID 23649840]; nickel sulfate [PMID 22714537]; propanal [PMID 26079696]; sunitinib [PMID 31533062]; valproic acid [PMID 21427059, 23179753, 25979313, 28001369, 29154799].